Curated chemical-gene interactions, Comparative Toxicogenomics Database
Organism: Macaca mulatta

The compound results in decreased activity of protein:
- ACHE (PMID 21414391)

Interactions in context:
- the compound inhibits the reaction [Soman results in decreased activity of ACHE protein] (PMID 21414391)

Compound: Pyridostigmine Bromide (MeSH D011729)
